Cadmium Chloride
Magallana gigas, Comparative Toxicogenomics Database, MeSH D019256

Cadmium Chloride results in increased expression of mRNA:
- COX1 (PMID 16799862)

Interactions in context:
- zinc chloride inhibits the reaction [Cadmium Chloride results in increased expression of COX1 mRNA] (PMID 16799862)
